Target: CSNK2A2
Organism: Homo sapiens
Identifier: P19784
Protein name: Casein kinase II subunit alpha'

Regulation collected from pathway and interaction resources:
1. MAPK14 (Mitogen-activated protein kinase 14) acts on CSNK2A2 [HPRD, Macrophage, PhosphoPoint, SPIKE, Wang; PMID 10747897, 15371334, 17072322, 16189514]
2. Signalling regulators without a cited paper, each activates CSNK2A2: AGER, IRAK1 [Wang]
3. ETS1 (Protein C-ets-1) induces transcription of CSNK2A2 [ExTRI, NTNU.Curated, PAZAR, RegNetwork, TRED, DoRothEA confidence A; PMID 11389726]
4. hsa-miR-1228-3p targets the mRNA of CSNK2A2 [miRTarBase; PMID 23554909]
5. 24748573 inhibits CSNK2A2 [SIGNOR; PMID 21159648]
6. 46943415 inhibits CSNK2A2 [SIGNOR; PMID 22115617]
7. Binding partners, no direction known: KIF5C [IntAct, Lit-BM-17, SPIKE; PMID 19011756]; RNPS1 [HINT, IntAct, SPIKE; PMID 17353931, 33961781, 17145710]; TRIM41 [HuRI, IntAct; PMID 25416956, 31515488, 32296183]; ZNF670 [HuRI, IntAct; PMID 21988832, 32296183]

Intercellular roles and location: intracellular, receptor